Relations of Homo sapiens PCDHB19P in Comparative Toxicogenomics Database, through Pathway Commons

PCDHB19P is affected by aflatoxin B1 [PMID 27153756]; benzo[a]pyrene [PMID 27901495]; crocidolite asbestos [PMID 29523930]; hydralazine [PMID 17183730]; sunitinib [PMID 31533062]; valproic acid [PMID 17183730].